diisopropyl 1,3-dithiol-2-ylidenemalonate
Homo sapiens, Comparative Toxicogenomics Database, MeSH C024808

Diisopropyl 1,3-dithiol-2-ylidenemalonate results in increased expression of protein:
- CYB5A (PMID 3689822)

Interactions in context:
- diisopropyl 1,3-dithiol-2-ylidenemalonate results in increased expression of [CYB5A protein results in increased metabolism of Halothane] (PMID 3689822)
